Regulon: SdaR regulon
Species: Ralstonia eutropha H16
Database: RegPrecise 3
Biological process: Glucuronate utilization; Glucarate utilization; Galactarate utilization
Regulator family: GntR/Others
Regulator locus tag: H16_A1320
Regulog: SdaR - Ralstonia
Regulator type: Transcription factor
Size: 2 genes in 1 operons
Method: comparative genomics reconstruction; positions are relative to the first gene's start codon

Regulated operons:
Operon sdaR-COG579
  Site: AAGCTGTCTGACAGCCT at -31 (score 5.9)
  sdaR (H16_A1320): Predicted regulator of D-glucarate/D-galactarate utilization, GntR family
  COG579 (H16_A1319): 2-hydroxyglutarate dehydrogenase
